OR7D4 (Homo sapiens): relations recorded in Comparative Toxicogenomics Database

OR7D4 is affected by disodium selenite [PMID 18175754].